LPS lipid A biosynthesis in Bdellovibrio bacteriovorus (strain ATCC 15356 / DSM 50701 / NCIMB 9529 / HD100)

Class: Bacterial outer membrane biogenesis

Member: Bifunctional protein GlmU, gene glmU (Bd3425), UniProt Q6MHV9, EC 2.7.7.23, 2.3.1.157
  alpha-D-glucosamine 1-phosphate + acetyl-CoA = N-acetyl-alpha-D-glucosamine 1-phosphate + CoA + H(+) [RHEA:13725]
  N-acetyl-alpha-D-glucosamine 1-phosphate + UTP + H(+) = UDP-N-acetyl-alpha-D-glucosamine + diphosphate [RHEA:13509]
  Cofactors: Mg(2+)
  Location: Cytoplasm
  Evidence for the pathway: by sequence model
